# AG regulon

Organism: Arabidopsis thaliana
Source: ATRM (Arabidopsis Transcriptional Regulatory Map)

Activated targets (11):
- GA3OX1 (AT1G15550), gibberellin 3-oxidase 1: PMID 17981996, 15634696
- SEP3 (AT1G24260), K-box region and MADS-box transcription factor family protein: PMID 16640596, 17573799, 20409275, 15634696
- CRC (AT1G69180), Plant-specific transcription factor YABBY family protein: PMID 15634696
- DAD1 (AT2G44810), alpha/beta-Hydrolases superfamily protein: PMID 20021553, 17981996
- SUP (AT3G23130), C2H2 and C2HC zinc fingers superfamily protein: PMID 20409275, 11874573, 11006335
- AP3 (AT3G54340), K-box region and MADS-box transcription factor family protein: PMID 16640596, 17573799, 20409275, 15634696
- AG (AT4G18960), K-box region and MADS-box transcription factor family protein: PMID 15634696
- SPL (AT4G27330), sporocyteless (SPL): PMID 17666023, 20409275, 15458662, 16055634, 15254538, 18557819, 16284305
- CRC (AT4G28520), cruciferin 3: PMID 15634696
- AT4G32980, homeobox protein ATH1: PMID 18757555
- KNU (AT5G14010), C2H2 and C2HC zinc fingers superfamily protein: PMID 20409275

Repressed targets (4):
- PAN (AT1G68640), bZIP transcription factor family protein: PMID 20409275
- AP1 (AT1G69120), K-box region and MADS-box transcription factor family protein: PMID 12826617, 7640351, 11923195, 16640596, 16854969
- WUS (AT2G17950), Homeodomain-like superfamily protein: PMID 11591338, 11703916, 19138429, 19897670, 14623445, 11440722, 16115063, 12045282, 17461793, 12530963
- AP2 (AT4G36920), Integrase-type DNA-binding superfamily protein: PMID 17573799, 1356630

Regulator gene: AT4G18960, K-box region and MADS-box transcription factor family protein
